LPS O-antigen biosynthesis in Burkholderia thailandensis (strain ATCC 700388 / DSM 13276 / CCUG 48851 / CIP 106301 / E264)

Class: Bacterial outer membrane biogenesis

Member: dTDP-4-dehydrorhamnose reductase, gene rmlD (BTH_I1472), UniProt Q2SYI1, EC 1.1.1.133
  dTDP-beta-L-rhamnose + NADP(+) = dTDP-4-dehydro-beta-L-rhamnose + NADPH + H(+) [RHEA:21796] PMID:21640586
  Cofactors: Mg(2+)
  Evidence for the pathway: experimental (PMID:21640586)
Member: dTDP-L-rhamnose 4-epimerase, gene wbiB (BTH_I1476), UniProt Q2SYH7, EC 5.1.3.25
  dTDP-6-deoxy-beta-L-talose = dTDP-beta-L-rhamnose [RHEA:34451] PMID:21640586
  Cofactors: NAD(+)
  Evidence for the pathway: experimental (PMID:21640586)
